ethanol degradation I (MetaCyc pathway; reactions matched in BKMS-react)

- alcohol dehydrogenase (EC 1.1.1.1) [Homo sapiens ADH1A, ADH1B, ADH1C, ADH6, ADH7, ADH5; Mus musculus Adh1, Adh7, Adh5; Saccharomyces cerevisiae S288C ADH1, ADH2, ADH3, ADH4, ADH5, SFA1; Escherichia coli K-12 yiaY, adhE, adhP, eutG, frmA; Arabidopsis thaliana ADH1, At1g22430, At1g22440, At1g32780, At1g64710, At4g22110, At5g24760, At5g42250, ADH2]; L-threonine 3-dehydrogenase (EC 1.1.1.103) [Mus musculus Tdh; Escherichia coli K-12 yiaY, tdh; Bacillus subtilis subsp. subtilis str. 168 tdh]; D-arabinitol 4-dehydrogenase (EC 1.1.1.11); L-iditol 2-dehydrogenase (EC 1.1.1.14) [Homo sapiens SORD; Mus musculus Sord; Bacillus subtilis subsp. subtilis str. 168 gutB]; mannitol-1-phosphate 5-dehydrogenase (EC 1.1.1.17) [Escherichia coli K-12 mtlD; Bacillus subtilis subsp. subtilis str. 168 mtlD]; carbonyl reductase (NADPH) (EC 1.1.1.184) [Homo sapiens CBR1, CBR3, DHRS4; Mus musculus Cbr1, Cbr2, Cbr3, Dhrs4]; long-chain-alcohol dehydrogenase (EC 1.1.1.192); alcohol dehydrogenase (NADP+) (EC 1.1.1.2) [Homo sapiens AKR1A1, AKR7A3; Mus musculus Akr1a1; Saccharomyces cerevisiae S288C ADH6, ADH7, YPR1; Escherichia coli K-12 ahr, dkgA, dkgB, gpr, yahK, yeaE, yqhD]; 1,3-propanediol dehydrogenase (EC 1.1.1.202); aldose reductase (EC 1.1.1.21) [Homo sapiens AKR1B1; Mus musculus Akr1b7, Akr1b8, Akr1b1; Saccharomyces cerevisiae S288C GRE3]; methanol dehydrogenase (EC 1.1.1.244); cyclohexanol dehydrogenase (EC 1.1.1.245); 3-methylbutanal reductase (EC 1.1.1.265) [Saccharomyces cerevisiae S288C GRE2]; S-(hydroxymethyl)glutathione dehydrogenase (EC 1.1.1.284) [Homo sapiens ADH5; Mus musculus Adh5; Saccharomyces cerevisiae S288C SFA1; Escherichia coli K-12 frmA; Arabidopsis thaliana ADH2]; S-(hydroxymethyl)mycothiol dehydrogenase (EC 1.1.1.306); (R,R)-butanediol dehydrogenase (EC 1.1.1.4) [Homo sapiens SORD; Saccharomyces cerevisiae S288C BDH1; Bacillus subtilis subsp. subtilis str. 168 bdhA]; D-xylose reductase (NADPH) (EC 1.1.1.431) [Saccharomyces cerevisiae S288C GRE3]; glycerol dehydrogenase (EC 1.1.1.6) [Escherichia coli K-12 gldA]; alcohol dehydrogenase [NAD(P)+] (EC 1.1.1.71) [Homo sapiens CBR1; Mus musculus Cbr1]; octanol dehydrogenase (EC 1.1.1.73); lactaldehyde reductase (EC 1.1.1.77) [Escherichia coli K-12 fucO]; methylglyoxal reductase (NADH) (EC 1.1.1.78) [Saccharomyces cerevisiae S288C ADH1]; isopropanol dehydrogenase (NADP+) (EC 1.1.1.80); (R)-specific secondary alcohol dehydrogenase (NADH) (EC 1.1.1.B4): a primary alcohol + NAD+ = an aldehyde + NADH + H+
   note: general reaction   NADP+ (ec 1.1.1.71, see R00625); NADP+ (ec 1.1.1.71, see R00746); natural substrates
   ids: KEGG R00623,R00754,R07326; MetaCyc ALCOHOL-DEHYDROG-GENERIC-RXN,ALCOHOL-DEHYDROG-RXN,ALCOHOL-DEHYDROGENASE-NADP+-RXN_WOP; SABIO-RK 597; BRENDA BR29164,BS139564,BS405084
- acetaldehyde dehydrogenase (acetylating) (EC 1.2.1.10) [Escherichia coli K-12 mhpF, adhE, eutE]; hexadecanal dehydrogenase (acylating) (EC 1.2.1.42); butanal dehydrogenase (EC 1.2.1.57); propanal dehydrogenase (CoA-propanoylating) (EC 1.2.1.87): acetaldehyde + CoA + NAD+ = acetyl-CoA + NADH + H+
   note: natural substrates
   ids: KEGG R00228; MetaCyc ACETALD-DEHYDROG-RXN; SABIO-RK 163; BRENDA BR36771
Gene names in square brackets are Swiss-Prot proteins with that EC number.